Organism: Homo sapiens
Source: MitoCarta3.0 (Rath et al. 2021, PMID:33174596)

Members (68):
- ACAD9 (acyl-CoA dehydrogenase family member 9): (inner membrane)
- AIFM1 (apoptosis inducing factor mitochondria associated 1): (inner membrane)
- ATPAF1 (ATP synthase mitochondrial F1 complex assembly factor 1): (matrix)
- ATPAF2 (ATP synthase mitochondrial F1 complex assembly factor 2): (matrix)
- ATPSCKMT (ATP synthase c subunit lysine N-methyltransferase): (inner membrane)
- BCS1L (BCS1 ubiquinol-cytochrome c reductase complex chaperone): (inner membrane)
- CEP89 (centrosomal protein 89): (intermembrane space)
- CMC1 (C-X9-C motif containing 1): (intermembrane space)
- CMC2 (C-X9-C motif containing 2): (intermembrane space)
- COA1 (cytochrome c oxidase assembly factor 1): (inner membrane)
- COA3 (cytochrome c oxidase assembly factor 3): (inner membrane)
- COA4 (cytochrome c oxidase assembly factor 4 homolog): (intermembrane space)
- COA5 (cytochrome c oxidase assembly factor 5): (intermembrane space)
- COA6 (cytochrome c oxidase assembly factor 6): (intermembrane space)
- COA7 (cytochrome c oxidase assembly factor 7): (intermembrane space)
- COA8 (cytochrome c oxidase assembly factor 8): (inner membrane)
- COX10 (cytochrome c oxidase assembly factor heme A:farnesyltransferase COX10): (inner membrane)
- COX11 (cytochrome c oxidase copper chaperone COX11): (inner membrane)
- COX14 (cytochrome c oxidase assembly factor COX14): (inner membrane)
- COX15 (cytochrome c oxidase assembly factor COX15): (inner membrane)
- COX16 (cytochrome c oxidase assembly factor COX16): (inner membrane)
- COX17 (cytochrome c oxidase copper chaperone COX17): (intermembrane space)
- COX18 (cytochrome c oxidase assembly factor COX18): (inner membrane)
- COX19 (cytochrome c oxidase assembly factor COX19): (intermembrane space)
- COX20 (cytochrome c oxidase assembly factor COX20): (inner membrane)
- COX7A2L (cytochrome c oxidase subunit 7A2 like): (inner membrane)
- DMAC1 (distal membrane arm assembly component 1): (inner membrane)
- DMAC2 (distal membrane arm assembly component 2): (inner membrane)
- ECSIT (ECSIT signaling integrator): (inner membrane)
- FMC1 (formation of mitochondrial complex V assembly factor 1): (matrix)
- FOXRED1 (FAD dependent oxidoreductase domain containing 1): (inner membrane)
- HIGD1A (HIG1 hypoxia inducible domain family member 1A): (inner membrane)
- HIGD2A (HIG1 hypoxia inducible domain family member 2A): (inner membrane)
- LYRM2 (LYR motif containing 2): (matrix)
- LYRM7 (LYR motif containing 7): (matrix)
- NDUFAF1 (NADH:ubiquinone oxidoreductase complex assembly factor 1): (inner membrane)
- NDUFAF2 (NADH:ubiquinone oxidoreductase complex assembly factor 2): (inner membrane)
- NDUFAF3 (NADH:ubiquinone oxidoreductase complex assembly factor 3): (inner membrane)
- NDUFAF4 (NADH:ubiquinone oxidoreductase complex assembly factor 4): (inner membrane)
- NDUFAF5 (NADH:ubiquinone oxidoreductase complex assembly factor 5): (inner membrane)
- NDUFAF6 (NADH:ubiquinone oxidoreductase complex assembly factor 6): (inner membrane)
- NDUFAF7 (NADH:ubiquinone oxidoreductase complex assembly factor 7): (inner membrane)
- NDUFAF8 (NADH:ubiquinone oxidoreductase complex assembly factor 8): (intermembrane space)
- NUBPL (NUBP iron-sulfur cluster assembly factor, mitochondrial): (matrix)
- PET100 (PET100 cytochrome c oxidase chaperone): (inner membrane)
- PET117 (PET117 cytochrome c oxidase chaperone): (inner membrane)
- PNKD (PNKD metallo-beta-lactamase domain containing): (inner membrane)
- RAB5IF (RAB5 interacting factor): (inner membrane)
- SCO1 (synthesis of cytochrome C oxidase 1): (inner membrane)
- SCO2 (synthesis of cytochrome C oxidase 2): (inner membrane)
- SDHAF1 (succinate dehydrogenase complex assembly factor 1): (matrix)
- SDHAF2 (succinate dehydrogenase complex assembly factor 2): (matrix)
- SDHAF3 (succinate dehydrogenase complex assembly factor 3): (matrix)
- SDHAF4 (succinate dehydrogenase complex assembly factor 4): (matrix)
- SMIM20 (small integral membrane protein 20): (inner membrane)
- SURF1 (SURF1 cytochrome c oxidase assembly factor): (inner membrane)
- TACO1 (translational activator of cytochrome c oxidase I): (matrix)
- TIMM21 (translocase of inner mitochondrial membrane 21): (inner membrane)
- TIMMDC1 (translocase of inner mitochondrial membrane domain containing 1): (inner membrane)
- TMEM126A (transmembrane protein 126A): (inner membrane)
- TMEM126B (transmembrane protein 126B): (inner membrane)
- TMEM177 (transmembrane protein 177): (inner membrane)
- TMEM186 (transmembrane protein 186): (inner membrane)
- TMEM70 (transmembrane protein 70): (inner membrane)
- TTC19 (tetratricopeptide repeat domain 19): (inner membrane)
- UQCC1 (ubiquinol-cytochrome c reductase complex assembly factor 1): (inner membrane)
- UQCC2 (ubiquinol-cytochrome c reductase complex assembly factor 2): (inner membrane)
- UQCC3 (ubiquinol-cytochrome c reductase complex assembly factor 3): (inner membrane)

Mitochondrial pathway: OXPHOS assembly factors
Parent terms: is a OXPHOS
